MNXR107768: cortisol delta5-delat4-isomerase

Reaction: NADH + H(+) + cortisol = 11beta,17alpha,21-trihydroxypregnenolone + NAD(+)
Mass and charge balanced.
EC numbers: 1.1.1.145 (3beta-hydroxy-Delta(5)-steroid dehydrogenase); 5.3.3.1 (steroid Delta-isomerase)

The same reaction in each source database:
- KEGG R02840 (cortisol delta5-delat4-isomerase; 11beta,17alpha,21-trihydroxypregnenolone:NAD+ 3-oxidoreductase): Cortisol + H+ + NADH <=> 11beta,17alpha,21-Trihydroxypregnenolone + NAD+
- ModelSEED rxn02038 (Cortisol delta5-delat4-isomerase; 11beta,17alpha,21-Trihydroxypregnenolone:NAD+ 3-oxidoreductase; R02840): NADH + H+ + Cortisol = NAD + 11beta,17alpha,21-Trihydroxypregnenolone
- VMH HMR_1951: Nicotinamide adenine dinucleotide + 11Beta,17Alpha,21-Trihydroxypregnenolone => h + Nicotinamide adenine dinucleotide - reduced + cortisol
